Alkaloid biosynthesis I in Arabidopsis thaliana
Subsystem of OptFlux repository model AraGEM, a genome-scale metabolic model of Arabidopsis thaliana. It holds 3 reactions.

1. aspartate aminotransferase, cytoplasmic isozyme 2 / transaminase A (ASP4), EC 2.6.1.57
   L-Tyrosine + 2-Oxoglutarate_c <-> 3-(4-Hydroxyphenyl)pyruvate + L-Glutamate_c  (cytosol)

2. 2,3-biphosphoglycerate-independent phosphoglycerate mutase family protein / phosphoglyceromutase family protein, EC 4.1.1.80
   3-(4-Hydroxyphenyl)pyruvate -> 4-Hydroxyphenylacetaldehyde + CO2_c  (cytosol)

3. tyrosine decarboxylase, putative, EC 4.1.1.28
   L-Tyrosine -> Tyramine + CO2_c  (cytosol)